chlorophyll a/b binding light-harvesting protein PcbC
KEGG ortholog K08920
Symbol: pcbC

## Functional classification
KEGG Orthology (KO) > Brite Hierarchies > Protein families: metabolism > Photosynthesis proteins
Photosynthesis proteins > Antenna proteins > Chlorophyll a/b binding light-harvesting protein (PCB) - Prochlorophyta [OT]

## References
Bibby TS et al. Low-light-adapted Prochlorococcus species possess specific antennae for each photosystem. Nature 424:1051-4 (2003) doi:10.1038/nature01933
